para-methyl-4-methylaminorex
Rattus norvegicus, Comparative Toxicogenomics Database, MeSH C000598109

Para-methyl-4-methylaminorex results in decreased activity of protein:
- Slc18a2 (PMID 29908239)

Interactions in context:
- para-methyl-4-methylaminorex inhibits the reaction [SLC6A2 protein results in increased uptake of 1-Methyl-4-phenylpyridinium] (PMID 24841869)
- para-methyl-4-methylaminorex inhibits the reaction [SLC6A3 protein results in increased uptake of 1-Methyl-4-phenylpyridinium] (PMID 24841869)
- para-methyl-4-methylaminorex inhibits the reaction [SLC6A4 protein results in increased uptake of Serotonin] (PMID 24841869)
